GMP biosynthesis in Clostridium botulinum (strain ATCC 19397 / Type A)

Class: Purine metabolism

Sub-pathway: GMP from XMP (L-Gln route)
Step 1 of 1: GMP synthase [glutamine-hydrolyzing], gene guaA (CLB_3351), UniProt A7FYP0, EC 6.3.5.2
  XMP + L-glutamine + ATP + H2O = GMP + L-glutamate + AMP + diphosphate + 2 H(+) [RHEA:11680]
  Function: Catalyzes the synthesis of GMP from XMP.
  Evidence for the pathway: by sequence model
